EC 3.1.4.39: alkylglycerophosphoethanolamine phosphodiesterase (BRENDA) (part 8 of 10)
Reaction: 1-alkyl-sn-glycero-3-phosphoethanolamine + H2O = 1-alkyl-sn-glycerol 3-phosphate + ethanolamine

Subunits:
- ATX has several distinct domains. At the N-terminus it harbours two consecutive cysteine-rich somatomedin-B-like, SMB, domains, a fold known to be involved in protein-protein interactions. The central catalytic phosphodiesterase, PDE, domain follows the SMB domains. At its C-terminus, ATX contains a nuclease-like, NUC, domain, which is catalytically inert and might be involved in substrate binding and presentation; Rattus norvegicus [Hausmann 2011]
- ATX is a multi-domain protein encompassing two N-terminal somatomedin B-like domains, a central catalytic phosphodiesterase domain and a C-terminal nuclease-like domain; Rattus norvegicus [Hausmann 2010]
- domain structure of the major ATX isoforms, overview; Mus musculus, Homo sapiens [Perrakis 2014]
- domains discovered are adjacent somatomedin B-like domain, nuclease-like domain and a single EF hand-like motif, modulator of oligodendrocyte remodeling and focal adhesion organization (MORFO) domain is located at the C-terminal end of the protein and entails the nuclease-like domain not thought to be catalytically active and functions independently of ATX's enzymatic activity; Homo sapiens [Yuelling 2008]
- single polypeptide with an N-terminal putative transmembrane domain, which may also function as a signal sequence specifying secretion of the protein; Mammalia [Morris 2007]
- the enzyme structure is a tunnel that spans from the active site location to the opposite side of ATX. It is formed from the interaction between the SMB1 and the PDE domain; Rattus norvegicus [Hausmann 2013]
- x * 33000; Hemiscorpius lepturus [Borchani 2013]
- x * 35000, SDS-PAGE; Rattus norvegicus [Aoyama 2011]
- x * 37000, SDS-PAGE; Mus musculus [Ohshima 2015]
- monomer; Rattus norvegicus, Homo sapiens [Sugimoto 2006, Fulkerson 2011]
- More autotaxin domain arrangement and structure, overview; Mus musculus [Nishimasu 2011]

Molecular weight:
- 100000 Da (about); Rattus norvegicus [Hausmann 2010, Hausmann 2011]
- 100000 Da (approx., Western blot, ATX expressed in MBEC4-ATX cells); Mus musculus [Nakasaki 2008]
- 100000 Da (full-length beta isoform); Homo sapiens [Giganti 2008]
- 100000 Da (full-length gamma isoform); Mus musculus, Homo sapiens [Giganti 2008]
- 100000 Da (immunoblotting, 3D1 antibody (1/500), a polyclonal antibody raised against the peptide sequence in autotaxin CKKPDQHFKPYMKQHLPKRL and a polyclonal antibody to amino acids 541-720 of autotoxin); Homo sapiens [Pamuklar 2009]
- 100000 Da (the full-length beta isoform); Mus musculus [Giganti 2008]
- 105300 Da (mass spectrometry analysis of purified human autotaxin alpha isoform reveals a large peak around 105300 Da. This could be due to the presence of glycan structures on the protein. The 66-kDa band disappears under nonreduced conditions and is not detected by mass spectrometry analysis of the native molecule. N-terminal sequencing analysis of the second band (66 kDa) gives the sequence KVAPKRR corresponding to position 341 of the protein. alpha isoform is indeed cleaved between Arg340 and Lys341); Homo sapiens [Giganti 2008]
- 110000 Da (Western blot analysis of AXT/lysoPLD); Gallus gallus [Morishige 2007]
- 110000 Da (from HEC cells (isolation from mouse lymph nodes using immunomagnetic beads coupled to antibody MECA-79), SDS-PAGE, immunoblot); Mus musculus [Kanda 2008]
- 115000 Da (immunoblotting, cell lysate); Rattus norvegicus [Koike 2006]
- 120000 Da (analyzed by Western blot, ATX is undetectable in conditioned media from undifferentiated 3T3F442A preadipocytes. Conditioned media treated with N-glycosidase and O-glycosidase, N-glycosidase leads to a reduction of 9.6 kDa apparent molecular weight of ATX, O-glycosidase is without influence); Mus musculus [Pradere 2007]
- 120000 Da (immunoblotting, lysate and medium); Rattus norvegicus [Jansen 2005]
- 120000 Da (immunoblotting, supernatant); Rattus norvegicus [Koike 2006]
- 125000 Da (SDS-PAGE); Streptomyces chromofuscus [van Meeteren 2005]
- 125000 Da (SDS-PAGE immunoblot, deglycosylation of Myc-tagged rat NPP2 with N-glycosidase F increase their mobility during SDS-PAGE); Rattus norvegicus [Jansen 2007]
- 125000 Da (calculated from cDNA); Homo sapiens [Yuelling 2008]
- 125000 Da (extracellular enzyme which is originally identified as an autocrine tumor cell motility stimulating factor overexpressed in a variety of human cancers including primary brain tumors); Rattus norvegicus [Savaskan 2007]
- 125000 transmembrane protein; Homo sapiens [Haga 2008]
- 33000 Da (x * 33000); Hemiscorpius lepturus [Borchani 2013]
- 35000 Da (lysoPLD, not identical to 100 kDa autotaxin protein); Rattus norvegicus [Sugimoto 2006]
- 35000 Da (x * 35000, SDS-PAGE); Rattus norvegicus [Aoyama 2011]
- 55000-66000 Da (analyzed by SDS-PAGE, two Western blots using either chicken antiautotaxin antibodies or anti-M2 FLAG antibodies, for the alpha isoform, a 5566-kDa double band is visible. Major band is detected at 66 kDa); Homo sapiens, Mus musculus [Giganti 2008]
- 90000 Da (shorter versions of the beta isoform at 90 kDa); Mus musculus, Homo sapiens [Giganti 2008]

pH optimum:
- 7 (assay at); Rattus norvegicus [Aoyama 2011]
- 7-7.5 (highest enzyme activity); Rattus norvegicus [Sugimoto 2006]
- 7-7.6; Rattus norvegicus [Wykle 1977]
- 7.2; Rattus norvegicus [Fernandez-Gallardo 1988]
- 7.4 (assay at); Mus musculus, Oryctolagus cuniculus, Hemiscorpius lepturus [Tsuboi 2011, Tokumura 2012, Borchani 2013]
- 8; Mus musculus [Giganti 2008]
- 8 (assay at); Homo sapiens [Zhao 2011, Ueda 2010]
- 8 (gamma isoform presents a maximal activity at pH 8); Homo sapiens [Giganti 2008]
- 8-8.8; Oryctolagus cuniculus [Kawasaki 1987]
- 9 (alpha isoform is almost insensitive to pH, whereas the beta isoform presents a maximal activity at pH 9); Homo sapiens [Giganti 2008]
- 9 (assay at); Danio rerio, Mus musculus [Kawaguchi 2013]

pH range:
- 5.5-9.5 (purified isoforms show pH dependence); Mus musculus, Homo sapiens [Giganti 2008]
- 6-8; Rattus norvegicus [Wykle 1977]
- 6-9; Rattus norvegicus [Sugimoto 2006]

Temperature optimum:
- 37 °C (assay at); Gallus gallus, Homo sapiens, Mus musculus, Rattus norvegicus, Danio rerio, Oryctolagus cuniculus, Hemiscorpius lepturus [Morishige 2007, Nakamura 2007, Tanaka 2006, Aoyama 2011, Tsuboi 2011, Ueda 2010, Kawaguchi 2013, Ino 2012, Tokumura 2012, Borchani 2013]
- 38.5 °C (assay at); Gallus gallus [Morishige 2013]
- 45-55 °C (murine isoform beta maximally active at 4555°C); Mus musculus [Giganti 2008]
- 45-55 °C (murine isoform gamma is maximally active at 4555°C); Mus musculus [Giganti 2008]
- 45-60 °C (purified isoforms show temperature dependence); Homo sapiens [Giganti 2008]
- 45-60 °C (purified isoforms show temperature dependence. beta isoform plateaus from 45 to 60°C, alpha isoform remains not much sensitive to temperature and little active); Homo sapiens [Giganti 2008]

Temperature range:
- 5-60 °C; Homo sapiens [Giganti 2008]
- 5-60 °C (alpha isoform has no obvious maximal temperature for activity); Mus musculus [Giganti 2008]
- 5-60 °C (purified isoforms show temperature dependence); Mus musculus [Giganti 2008]

Thermal stability:
- 57 °C (5 min, 85% loss of activity); Rattus norvegicus [Wykle 1977]
- 60 °C (gamma isoform is still active at high temperature (60°C)); Homo sapiens [Giganti 2008]

Stability:
- activity decreases when binding to bead-linked anti-ATX-antibody, remaining enzyme activity is measured (radiolabled substrate). Afterwards the precipitated beads are incubated with 100 mM glycine buffer, 48°C, 1 h for recovering the enzyme activity. Subsequently the remaining enzyme activity is measured (radiolabeled substrate). Results: endogenous substrate 20% activity can be recovered (75% lost before) for serum from a woman with normal pregnancy, 6% activity can be recovered (76% lost before) for serum from a patient with severe pre-eclampsia, 13% activity can be recovered (70% lost due to antibody binding) for serum from a patient with preterm labor. Results exogenous substrate 80% activity can be recovered (75% lost before) for serum from a woman with normal pregnancy, 6% activity can be recovered (70% lost before) for serum from a patient with severe pre-eclampsia, 13% activity can be recovered (90% lost due to antibody binding) for serum from a patient with preterm labor; Homo sapiens [Tokumura 2009]
- lysoPLD activity is found to be very stable, the activity shows no change even after 180-min incubation at 37°C; Homo sapiens [Nakamura 2007]

Storage:
- -80°C; Homo sapiens [Kehlen 2004]

Crystal structure:
- ATX alone and in complex with LPAs with different acyl-chain lengths and saturations, X-ray diffraction structure determination and analysis at 1.7-2.0 A resolution; Mus musculus [Nishimasu 2011]
- catalytic domain of NPP2 modeled on the known crystal structure of NPP from Xanthomonas axonopodis. Catalytic activity of NPP2 is critically dependent on the presence of a Man8/9GlcNAc2 moiety on Asn-524, a site that is phylogenetically conserved, not only in NPP2 but also in six of seven NPP isozymes. Suggestion that this glycan chain has a structural function and is involved in the interaction between the catalytic and nuclease-like domains of NPP2; Rattus norvegicus [Jansen 2007]
- crystal structure determination and analysis of enzyme in complexes with inhibitors 2BoA, 3BoA, and 4BoA, at 1.95 A, 1.90 A, and 1.75 A resolution; Mus musculus [Kawaguchi 2013]
- enzyme crystal structure analysis, PDB entry 2XR9., overview; Rattus norvegicus [Hausmann 2013]
- purified recombinant ATX alpha isoform, hanging-drop vapour diffusion method, X-ray diffraction structure determination and analysis at 3.0 A resolution; Homo sapiens [Inoue 2011]
- purified recombinant ATX, hanging drop vapour diffusion method, usage of crystallization solution 0.1 M MIB buffer, pH 8, 25% w/v PEG 1500, or 0.1 M MIB buffer, pH 9, 25% w/v PEG 1500, or 0.2 M sodium citrate, 20% w/v PEG 3350, X-ray diffraction structure determination and analysis at 2.0-2.6 A resolution; Rattus norvegicus [Hausmann 2010]
- purified recombinant enzyme, ATX alone and in complex with a small-molecule inhibitor HA155, X-ray diffraction structure determination and analysis at 2.0 A resolution, molecular replacement and single-wavelength anomalous dispersion; Rattus norvegicus [Hausmann 2011]

Cloning:
- alpha isoform of ATX, overexpression of the His-tagged enzyme in Escherichia coli strain BL21 (DE3); Homo sapiens [Inoue 2011]
- atx-/-, atx+/-, and atx+/+ uncover the physiological role of ATX and to identify the endogenous product of ATX, ATX gene is targeted with an ATXgene-targeting vector. Plasma lysoPLD activity, plasma lysophosphatidic acid concentrations and plasma ATX protein level in atx+/-mice are about half the values found in atx+/+ mice. Embryos, early blood vessels appear to form properly, but fail to develop into mature vessels. ATX-null mice are lethal around embryonic day 10.5. Despite the reduced LPA level, heterozygous mice appear phenotypically normal. Viability and fecundity are similar to those in wild-type mice. Morphologies of atx+/+ and atx-/-embryo proper at E8.5, E9.5, and E10.5. Defects in vascular remodeling in atx-/-embryos shown. ATX and LPA stabilize preformed vessels and prevent endothelial disassembly in allantois explants; Mus musculus [Tanaka 2006]
- cloned from 129S6/Sv mouse brain, expression in COS-7 cells; Mus musculus [Ferry 2007]
- co-transfection of MBEC4 cells with 2 plasmids, mlysoPLDpCAGGS26 and pSV2-neo, screening by Western blotting and immunocytochemistry with an anti-ATX mAb (4F1)14 and by measuring the lysoPLD activities of the culture media; Mus musculus [Nakasaki 2008]
- COS-7 cells (ATCC: CRL-1651) and HEK 293 cells. To gain further insight into the possible functional role of ATX in the brain, analysis of its cellular expression in the brain under physiological conditions and following trauma. Preparation and purification of oligodendrocyte precursor cells: Primary mixed glial cultures are prepared from the cerebral hemispheres of P0P2 Sprague-Dawley rat pups from which the meninges has been stripped; Rattus norvegicus [Savaskan 2007]
- expressed in B-103 cells; Mus musculus [Ma 2010]
- expressed in COS-7 cells; Mus musculus [Pradere 2007]
- expressed in COS-7 cells (ATCC: CRL-1651) and HEK 293 cells. Compared distribution of overexpressed ATX in COS-7 and HEK293 cells; Mus musculus [Savaskan 2007]
- expressed in Escherichia coli BL21 and Escherichia coli TOP10 strain. Construction of an expression system with Escherichia coli and purification methods for the active recombinant molecule of human ATX; Homo sapiens [Haga 2008]
- expressed in HEK-293 cells; Rattus norvegicus [Jansen 2009b]
- expressed in HEK-293T cells; Rattus norvegicus [Jansen 2009a]
- expressed in Mus musculus; Homo sapiens [Liu 2009]
- expressed in three different hosts, Sf9 insect cells and CHO cells, expressed in COS cells. ATXalpha, human, 915 amino acids, lacks exon 21, this particular isoform expresses the intron 12 in which a cleavage site is present, leading to a rapid catabolism of the isoform. ATXbeta, human, 863 amino acids, lacks exons 12 and 21. Cloning of the three isoforms alpha, beta, and gamma; Homo sapiens [Giganti 2008]
- expressed in two different hosts, Sf9 insect cells and chinese hamster ovary cells, expressed in COS cells, cloning of the three isoforms alpha, beta, and gamma; Mus musculus [Giganti 2008]
- expressed in two different hosts, Sf9 insect cells and CHO cells, expressed in COS cells; Mus musculus, Homo sapiens [Giganti 2008]
- expressed in two different hosts, Sf9 insect cells and CHO cells, expressed in COS cells, cloning of the three isoforms alpha, beta, and gamma; Mus musculus [Giganti 2008]
- expression in Bac-to-Bac baculovirus in Sf9 insect cells; Streptomyces chromofuscus [van Meeteren 2005]
- expression in Escherichia coli DH5alpha; Rattus norvegicus [Jansen 2005]
- expression in HEK-293 cell; Mus musculus, Homo sapiens, Danio rerio [Tsuboi 2015, Rahman 2016, Kise 2019]
- expression in Sf9 cell; Mus musculus [Ohshima 2015]
- functional expression of the ATX-Fc fusion protein in HEK-293 cells with secretion of the enzyme to the medium; Homo sapiens [Song 2010]
- functional overexpression of V5-tagged ATX and secretion into conditioned medium; Homo sapiens [Zhao 2011]
- gene atx, DNA and amino acid sequence determination and analysis, recombinant expression in HEK-293 cells; Danio rerio [Yukiura 2011]
- generate mouse overexpressing circulating autotaxin: amplification of human 1-antitrypsin (A1AT) promoter by PCR (from a Yac clone obtained from ATCC), injection of DNA into pronuclei of 1-cellstage FVB mouse embryos, transfer of injected cells into the oviduct of pseudopregnant female mouse. Transfection of CHO cells with a vector for expression of a fusion protein containing the human immunoglobulin-kappa chain leader sequence, a His-tag, and a cDNA-sequence encoding aminoacids 52-915 of human autotaxin-gamma; Homo sapiens [Pamuklar 2009]
- human ATX cDNA cloned with a C-terminal His-tag in pcDNA3 for transfection of HEK293T cells; Homo sapiens [van Meeteren 2008]
- isolation of cDNA encoding ATX from HEC cDNA library and transfection of COS-7 African green monkey kidney cells, recombinant expression and purification and immunoblot analysis for showing that HECs synthesize and secrete ATX; Mus musculus [Kanda 2008]
- real-time quantitative PCR expression analysis; Mus musculus, Homo sapiens [Hozumi 2013]
- recombinant expression of GDE1 in COS-7 cells; Mus musculus [Tsuboi 2011]
- stable expression of ATX in HEK-293 cells with secretion of the recombinnat enzyme; Rattus norvegicus [Hausmann 2010]
- transfection of FTC-238 cells with pEGFP-C3/ATX-construct for secretion of expressed ATX and with pD38tm/ATX-construct for production of membrane-anchored ATX respectively. sATX clones show higher cell motility than mATX clones (transwell filter assay), addition of interleukin-1beta to culture medium reduces cell motility due to downregulating ATX gene activity (mRNA expression level analysed by quantitative-RT-PCR), colony soft agar assay of sATX-clones results in bigger amount and bigger diameter of colonies compared to mATX-clones; Homo sapiens [Seifert 2008]

Purification:
- from CHO cells: sequential metal ion affinity and gel filtration chromatography, exchanged into phosphate-buffered saline and concentrated to 1 mg/ml of monomeric autotaxin by centrifugal filtration; Homo sapiens [Pamuklar 2009]
- from fetal bovine serum. SDS-PAGE, protein detection by silver staining; Bos taurus [Liu 2007]
- gel filtration, SDS–PAGE. Establish purification protocol for recombinant hATX S48 protein. Introduction of the construction of an expression system with Escherichia coli and purification methods for the active recombinant molecule of human ATX; Homo sapiens [Haga 2008]
- includes a protease inhibitor at all steps to avoid isolation of the products of proteolysis. Purified to apparent homogeneity from rat brain nuclear fractions using 1-[14C]palmitoyl-glycerophosphorylcholine as a substrate; Rattus norvegicus [Sugimoto 2006]
- native enzyme from brain nuclear fractions by anion exchange chromatography, gel filtration, and again anion exchange chromatography; Rattus norvegicus [Aoyama 2011]
- prepared from a Vaccinia viral lysate through the concanavalin A-agarose step; Homo sapiens [Clair 2005a, Clair 2005b]
- recombinant ATX from HEK-293 cell culture supernatant; Rattus norvegicus [Hausmann 2010]
- recombinant ATX is purified using TALON resin beads; Homo sapiens [van Meeteren 2008]
- recombinant ATX-Fc fusion protein from HEK-293 cells cell medium by affinity chromatography with protein A sepharose followed by cleavage with thrombin. Detagged ATX protein is further purified to essential homogeneity by gel filtration; Homo sapiens [Song 2010]
- recombinant His-tagged ATX alpha isoform from Escherichia coli strain BL21 (DE3) by nickel affinity chromatography and gel filtration; Homo sapiens [Inoue 2011]
- two recombinant mouse ATX proteins (wild-type ATX and catalytically inactive T209A mutant ATX) with a His tag at the N-terminus are expressed and purified using a baculovirus system and nickel column chromatography; Mus musculus [Tanaka 2006]
- using GSH-Sepharose; Rattus norvegicus [Savaskan 2007]
- Western blot in cell homogenates requires a pre-purification with concanavalin A-sepharose; Mus musculus [Pradere 2007]
- with and without His-tag; Homo sapiens [Song 2005]

References:
[Fernandez-Gallardo 1988] Fernandez-Gallardo, S.; Gijon, M.A.; Gracia, M.D.C.; Cano, E.; Sanchez Crespo, M. Biosynthesis of platelet-activating factor in glandular gastric mucosa. Evidence for the involvement of the de novo pathway and modulation by fatty acids (1988), Biochem. J., 254, 707-714.
[Kawasaki 1987] Kawasaki, T.; Snyder, F. The metabolism of lyso-platelet-activating factor (1-O-alkyl-2-lyso-sn-glycero-3-phosphocholine) by a calcium-dependent lysophospholipase D in rabbit kidney medulla (1987), Biochim. Biophys. Acta, 920, 85-93.
[Wykle 1977] Wykle, R.L.; Kraemer, W.F.; Schremmer, J.M. Studies of lysophospholipase D of rat liver and other tissues (1977), Arch. Biochem. Biophys., 184, 149-155.
[Song 2005] Song, J.; Clair, T.; Noh, J.H.; Eun, J.W.; Ryu, S.Y.; Lee, S.N.; Ahn, Y.M.; Kim, S.Y.; Lee, S.H.; Park, W.S.; Yoo, N.J.; Lee, J.Y.; Nam, S.W. Autotaxin (lysoPLD/NPP2) protects fibroblasts from apoptosis through its enzymatic product, lysophosphatidic acid, utilizing albumin-bound substrate (2005), Biochem. Biophys. Res. Commun., 337, 967-975.
[Koike 2006] Koike, S.; Keino-Masu, K.; Ohto, T.; Masu, M. The N-terminal hydrophobic sequence of autotaxin (ENPP2) functions as a signal peptide (2006), Genes Cells, 11, 133-142.
[Kehlen 2004] Kehlen, A.; Englert, N.; Seifert, A.; Klonisch, T.; Dralle, H.; Langner, J.; Hoang-Vu, C. Expression, regulation and function of autotaxin in thyroid carcinomas (2004), Int. J. Cancer, 109, 833-838.
[van Meeteren 2005] van Meeteren, L.A.; Ruurs, P.; Christodoulou, E.; Goding, J.W.; Takakusa, H.; Kikuchi, K.; Perrakis, A.; Nagano, T.; Moolenaar, W.H. Inhibition of autotaxin by lysophosphatidic acid and sphingosine 1-phosphate (2005), J. Biol. Chem., 280, 21155-21161.
[Jansen 2005] Jansen, S.; Stefan, C.; Creemers, J.W.; Waelkens, E.; Van Eynde, A.; Stalmans, W.; Bollen, M. Proteolytic maturation and activation of autotaxin (NPP2), a secreted metastasis-enhancing lysophospholipase D (2005), J. Cell Sci., 118, 3081-3089.
[Clair 2005a] Clair, T.; Koh, E.; Ptaszynska, M.; Bandle, R.W.; Liotta, L.A.; Schiffmann, E.; Stracke, M.L. L-histidine inhibits production of lysophosphatidic acid by the tumor-associated cytokine, autotaxin (2005), Lipids Health Dis., 4, DOI:10.1186/1476-511X-4-5.
[Clair 2005b] Clair, T.; Koh, E.; Ptaszynska, M.; Bandle, R.W.; Liotta, L.A.; Schiffmann, E.; Stracke, M.L. L-histidine inhibits production of lysophosphatidic acid by the tumor-associated cytokine, autotaxin (2005), Lipids Health Dis., 4, 5-5.
[Sugimoto 2006] Sugimoto, S.; Sugimoto, H.; Aoyama, C.; Aso, C.; Mori, M.; Izumi, T. Purification and characterization of lysophospholipase D from rat brain (2006), Biochim. Biophys. Acta, 1761, 1410-1418.
[Morishige 2007] Morishige, J.; Touchika, K.; Tanaka, T.; Satouchi, K.; Fukuzawa, K.; Tokumura, A. Production of bioactive lysophosphatidic acid by lysophospholipase D in hen egg white (2007), Biochim. Biophys. Acta, 1771, 491-499.
[Pradere 2007] Pradere, J.P.; Tarnus, E.; Gres, S.; Valet, P.; Saulnier-Blache, J.S. Secretion and lysophospholipase D activity of autotaxin by adipocytes are controlled by N-glycosylation and signal peptidase (2007), Biochim. Biophys. Acta, 1771, 93-102.
[Savaskan 2007] Savaskan, N.E.; Rocha, L.; Kotter, M.R.; Baer, A.; Lubec, G.; van Meeteren, L.A.; Kishi, Y.; Aoki, J.; Moolenaar, W.H.; Nitsch, R.; Braeuer, A.U. Autotaxin (NPP-2) in the brain: cell type-specific expression and regulation during development and after neurotrauma (2007), Cell. Mol. Life Sci., 64, 230-243.
[Nakamura 2007] Nakamura, K.; Ohkawa, R.; Okubo, S.; Tozuka, M.; Okada, M.; Aoki, S.; Aoki, J.; Arai, H.; Ikeda, H.; Yatomi, Y. Measurement of lysophospholipase D/autotaxin activity in human serum samples (2007), Clin. Biochem., 40, 274-277.
[Ferry 2007] Ferry, G.; Giganti, A.; Coge, F.; Bertaux, F.; Thiam, K.; Boutin, J.A. Functional invalidation of the autotaxin gene by a single amino acid mutation in mouse is lethal (2007), FEBS Lett., 581, 3572-3578.
[Liu 2007] Liu, X.W.; Sok, D.E.; Yook, H.S.; Sohn, C.B.; Chung, Y.J.; Kim, M.R. Inhibition of lysophospholipase D activity by unsaturated lysophosphatidic acids or seed extracts containing 1-linoleoyl and 1-oleoyl lysophosphatidic acid (2007), J. Agric. Food Chem., 55, 8717-8722.
[Tanaka 2006] Tanaka, M.; Okudaira, S.; Kishi, Y.; Ohkawa, R.; Iseki, S.; Ota, M.; Noji, S.; Yatomi, Y.; Aoki, J.; Arai, H. Autotaxin stabilizes blood vessels and is required for embryonic vasculature by producing lysophosphatidic acid (2006), J. Biol. Chem., 281, 25822-25830.
[Jansen 2007] Jansen, S.; Callewaert, N.; Dewerte, I.; Andries, M.; Ceulemans, H.; Bollen, M. An essential oligomannosidic glycan chain in the catalytic domain of autotaxin, a secreted lysophospholipase-D (2007), J. Biol. Chem., 282, 11084-11091.
[Giganti 2008] Giganti, A.; Rodriguez, M.; Fould, B.; Moulharat, N.; Coge, F.; Chomarat, P.; Galizzi, J.P.; Valet, P.; Saulnier-Blache, J.S.; Boutin, J.A.; Ferry, G. Murine and human autotaxin alpha, beta, gamma isoforms: Gene organization, tissue distribution and biochemical characterization (2008), J. Biol. Chem., 283, 7776-7789.
[Morris 2007] Morris, A.J.; Smyth, S.S. Measurement of autotaxin/lysophospholipase D activity (2007), Methods Enzymol., 434, 89-104.
[Haga 2008] Haga, A.; Hashimoto, K.; Tanaka, N.; Nakamura, K.T.; Deyashiki, Y. Scalable purification and characterization of the extracellular domain of human autotaxin from prokaryotic cells (2008), Protein Expr. Purif., 59, 9-17.
[Nakasaki 2008] Nakasaki, T.; Tanaka, T.; Okudaira, S.; Hirosawa, M.; Umemoto, E.; Otani, K.; Jin, S.; Bai, Z.; Hayasaka, H.; Fukui, Y.; Aozasa, K.; Fujita, N.; Tsuruo, T.; Ozono, K.; Aoki, J.; Miyasaka, M. Involvement of the lysophosphatidic acid-generating enzyme autotaxin in lymphocyte-endothelial cell interactions (2008), Am. J. Pathol., 173, 1566-1576.
[Yuelling 2008] Yuelling, L.M.; Fuss, B. Autotaxin (ATX): a multi-functional and multi-modular protein possessing enzymatic lysoPLD activity and matricellular properties (2008), Biochim. Biophys. Acta, 1781, 525-530.
[van Meeteren 2008] van Meeteren, L.A.; Brinkmann, V.; Saulnier-Blache, J.S.; Lynch, K.R.; Moolenaar, W.H. Anticancer activity of FTY720: phosphorylated FTY720 inhibits autotaxin, a metastasis-enhancing and angiogenic lysophospholipase D (2008), Cancer Lett., 266, 203-208.
[Pamuklar 2009] Pamuklar, Z.; Federico, L.; Liu, S.; Umezu-Goto, M.; Dong, A.; Panchatcharam, M.; Fulerson, Z.; Berdyshev, E.; Natarajan, V.; Fang, X.; van Meeteren, L.A.; Moolenaar, W.H.; Mills, G.B.; Morris, A.J.; Smyth, S.S. Autotaxin/lysopholipase D and lysophosphatidic acid regulate murine hemostasis and thrombosis (2009), J. Biol. Chem., 284, 7385-7394.
[Tokumura 2009] Tokumura, A.; Kume, T.; Taira, S.; Yasuda, K.; Kanzaki, H. Altered activity of lysophospholipase D, which produces bioactive lysophosphatidic acid and choline, in serum from women with pathological pregnancy (2009), Mol. Hum. Reprod., 15, 301-310.
[Kanda 2008] Kanda, H.; Newton, R.; Klein, R.; Morita, Y.; Gunn, M.D.; Rosen, S.D. Autotaxin, an ectoenzyme that produces lysophosphatidic acid, promotes the entry of lymphocytes into secondary lymphoid organs (2008), Nat. Immunol., 9, 415-423.
[Seifert 2008] Seifert, A.; Klonisch, T.; Wulfaenger, J.; Haag, F.; Dralle, H.; Langner, J.; Hoang-Vu, C.; Kehlen, A. The cellular localization of autotaxin impacts on its biological functions in human thyroid carcinoma cells (2008), Oncol. Rep., 19, 1485-1491.
[Jansen 2009a] Jansen, S.; Andries, M.; Vekemans, K.; Vanbilloen, H.; Verbruggen, A.; Bollen, M. Rapid clearance of the circulating metastatic factor autotaxin by the scavenger receptors of liver sinusoidal endothelial cells (2009), Cancer Lett., 284, 216-221.
[Liu 2009] Liu, S.; Murph, M.; Panupinthu, N.; Mills, G.B. ATX-LPA receptor axis in inflammation and cancer (2009), Cell Cycle, 8, 3695-3701.
[Jansen 2009b] Jansen, S.; Andries, M.; Derua, R.; Waelkens, E.; Bollen, M. Domain interplay mediated by an essential disulfide linkage is critical for the activity and secretion of the metastasis-promoting enzyme autotaxin (2009), J. Biol. Chem., 284, 14296-14302.
[Ma 2010] Ma, L.; Uchida, H.; Nagai, J.; Inoue, M.; Aoki, J.; Ueda, H. Evidence for de novo synthesis of lysophosphatidic acid in the spinal cord through phospholipase A2 and autotaxin in nerve injury-induced neuropathic pain (2010), J. Pharmacol. Exp. Ther., 333, 540-546.
[Hausmann 2010] Hausmann, J.; Christodoulou, E.; Kasiem, M.; De Marco, V.; van Meeteren, L.A.; Moolenaar, W.H.; Axford, D.; Owen, R.L.; Evans, G.; Perrakis, A. Mammalian cell expression, purification, crystallization and microcrystal data collection of autotaxin/ENPP2, a secreted mammalian glycoprotein (2010), Acta Crystallogr. Sect. F, 66, 1130-1135.
[Inoue 2011] Inoue, K.; Tanaka, N.; Haga, A.; Yamasaki, K.; Umeda, T.; Kusakabe, Y.; Sakamoto, Y.; Nonaka, T.; Deyashiki, Y.; Nakamura, K.T. Crystallization and preliminary X-ray crystallographic analysis of human autotaxin (2011), Acta Crystallogr. Sect. F, 67, 450-453.
[Zhao 2011] Zhao, J.; He, D.; Berdyshev, E.; Zhong, M.; Salgia, R.; Morris, A.J.; Smyth, S.S.; Natarajan, V.; Zhao, Y. Autotaxin induces lung epithelial cell migration through lysoPLD activity-dependent and -independent pathways (2011), Biochem. J., 439, 45-55.
[Aoyama 2011] Aoyama, C.; Sugimoto, H.; Ando, H.; Yamashita, S.; Horibata, Y.; Sugimoto, S.; Satou, M. The heterotrimeric G protein subunits Galphaq and Gbeta1 have lysophospholipase D activity (2011), Biochem. J., 440, 241-250.
[Tsuboi 2011] Tsuboi, K.; Okamoto, Y.; Ikematsu, N.; Inoue, M.; Shimizu, Y.; Uyama, T.; Wang, J.; Deutsch, D.G.; Burns, M.P.; Ulloa, N.M.; Tokumura, A.; Ueda, N. Enzymatic formation of N-acylethanolamines from N-acylethanolamine plasmalogen through N-acylphosphatidylethanolamine-hydrolyzing phospholipase D-dependent and -independent pathways (2011), Biochim. Biophys. Acta, 1811, 565-577.
[Song 2010] Song, Y.; Dilger, E.; Bell, J.; Barton, W.A.; Fang, X. Large scale purification and characterization of recombinant human autotaxin/lysophospholipase D from mammalian cells (2010), BMB Rep., 43, 541-546.
[Ueda 2010] Ueda, K.; Yoshihara, M.; Nakao, M.; Tanaka, T.; Sano, S.; Fukuzawa, K.; Tokumura, A. Evaluation of inhibitory actions of flavonols and related substances on lysophospholipase D activity of serum autotaxin by a convenient assay using a chromogenic substrate (2010), J. Agric. Food Chem., 58, 6053-6063.
[Fulkerson 2011] Fulkerson, Z.; Wu, T.; Sunkara, M.; Kooi, C.V.; Morris, A.J.; Smyth, S.S. Binding of autotaxin to integrins localizes lysophosphatidic acid production to platelets and mammalian cells (2011), J. Biol. Chem., 286, 34654-34663.
[Yukiura 2011] Yukiura, H.; Hama, K.; Nakanaga, K.; Tanaka, M.; Asaoka, Y.; Okudaira, S.; Arima, N.; Inoue, A.; Hashimoto, T.; Arai, H.; Kawahara, A.; Nishina, H.; Aoki, J. Autotaxin regulates vascular development via multiple lysophosphatidic acid (LPA) receptors in zebrafish (2011), J. Biol. Chem., 286, 43972-43983.
[Hausmann 2011] Hausmann, J.; Kamtekar, S.; Christodoulou, E.; Day, J.E.; Wu, T.; Fulkerson, Z.; Albers, H.M.; van Meeteren, L.A.; Houben, A.J.; van Zeijl, L.; Jansen, S.; Andries, M.; Hall, T.; Pegg, L.E.; Benson, T.E.; Kasiem, M.; Harlos, K.; Kooi, C.W.; Smyth, S.S.; Ovaa, H.; Bollen, M.; Morris, A.J.; Moolenaar, W.H.; Perrakis, A. Structural basis of substrate discrimination and integrin binding by autotaxin (2011), Nat. Struct. Mol. Biol., 18, 198-204.
[Nishimasu 2011] Nishimasu, H.; Okudaira, S.; Hama, K.; Mihara, E.; Dohmae, N.; Inoue, A.; Ishitani, R.; Takagi, J.; Aoki, J.; Nureki, O. Crystal structure of autotaxin and insight into GPCR activation by lipid mediators (2011), Nat. Struct. Mol. Biol., 18, 205-212.
[Kawaguchi 2013] Kawaguchi, M.; Okabe, T.; Okudaira, S.; Nishimasu, H.; Ishitani, R.; Kojima, H.; Nureki, O.; Aoki, J.; Nagano, T. Screening and X-ray crystal structure-based optimization of autotaxin (ENPP2) inhibitors, using a newly developed fluorescence probe (2013), ACS Chem. Biol., 8, 1713-1721.
[Hausmann 2013] Hausmann, J.; Perrakis, A.; Moolenaar, W.H. Structure-function relationships of autotaxin, a secreted lysophospholipase D (2013), Adv. Biol. Regul., 53, 112-117.
[Ino 2012] Ino, M.; Shimizu, Y.; Tanaka, T.; Tokumura, A. Alterations of plasma levels of lysophosphatidic acid in response to fasting of rats (2012), Biol. Pharm. Bull., 35, 2059-2063.
[Perrakis 2014] Perrakis, A.; Moolenaar, W.H. Autotaxin: structure-function and signaling (2014), J. Lipid Res., 55, 1010-1018.
[Hozumi 2013] Hozumi, H.; Hokari, R.; Kurihara, C.; Narimatsu, K.; Sato, H.; Sato, S.; Ueda, T.; Higashiyama, M.; Okada, Y.; Watanabe, C.; Komoto, S.; Tomita, K.; Kawaguchi, A.; Nagao, S.; Miura, S. Involvement of autotaxin/lysophospholipase D expression in intestinal vessels in aggravation of intestinal damage through lymphocyte migration (2013), Lab. Invest., 93, 508-519.
[Morishige 2013] Morishige, J.; Uto, Y.; Hori, H.; Satouchi, K.; Yoshiomoto, T.; Tokumura, A. Lysophosphatidic acid produced by hen egg white lysophospholipase D induces vascular development on extraembryonic membranes (2013), Lipids, 48, 251-262.
[Tokumura 2012] Tokumura, A.; Taira, S.; Kikuchi, M.; Tsutsumi, T.; Shimizu, Y.; Watsky, M.A. Lysophospholipids and lysophospholipase D in rabbit aqueous humor following corneal injury (2012), Prostaglandins Other Lipid Mediat., 97, 83-89.
[Borchani 2013] Borchani, L.; Sassi, A.; Ben Gharsa, H.; Safra, I.; Shahbazzadeh, D.; Ben Lasfar, Z.; El Ayeb, M. The pathological effects of heminecrolysin, a dermonecrotic toxin from Hemiscorpius lepturus scorpion venom are mediated through its lysophospholipase D activity (2013), Toxicon, 68, 30-39.
[Tsuboi 2015] Tsuboi, K.; Okamoto, Y.; Rahman, I.A.; Uyama, T.; Inoue, T.; Tokumura, A.; Ueda, N. Glycerophosphodiesterase GDE4 as a novel lysophospholipase D a possible involvement in bioactive N-acylethanolamine biosynthesis (2015), Biochim. Biophys. Acta, 1851, 537-548 .
[Rahman 2016] Rahman, I.A.; Tsuboi, K.; Hussain, Z.; Yamashita, R.; Okamoto, Y.; Uyama, T.; Yamazaki, N.; Tanaka, T.; Tokumura, A.; Ueda, N. Calcium-dependent generation of N-acylethanolamines and lysophosphatidic acids by glycerophosphodiesterase GDE7 (2016), Biochim. Biophys. Acta, 1861, 1881-1892 .
[Kise 2019] Kise, R.; Okasato, R.; Kano, K.; Inoue, A.; Kawahara, A.; Aoki, J. Identification and biochemical characterization of a second zebrafish autotaxin gene (2019), J. Biochem., 165, 269-275 .
[Ohshima 2015] Ohshima, N.; Kudo, T.; Yamashita, Y.; Mariggio, S.; Araki, M.; Honda, A.; Nagano, T.; Isaji, C.; Kato, N.; Corda, D.; Izumi, T.; Yanaka, N. New members of the mammalian glycerophosphodiester phosphodiesterase family GDE4 and GDE7 produce lysophosphatidic acid by lysophospholipase D activity (2015), J. Biol. Chem., 290, 4260-4271 .